Equation: maleate = fumarate
Left side:
- maleate [maleate(2−)]: CHEBI:30780; formula C4H2O4, charge -2; SMILES O=C([O-])/C=C\C(=O)[O-]
Right side:
- fumarate [fumarate(2−)]: CHEBI:29806; formula C4H2O4, charge -2; SMILES O=C([O-])/C=C/C(=O)[O-]
Reaction SMILES (left to right): O=C([O-])/C=C\C(=O)[O-]>>O=C([O-])/C=C/C(=O)[O-]
Status: approved, chemically balanced.

Enzymes curated in Swiss-Prot (4 proteins, 4 organisms):
- Alcaligenes faecalis: maiA (O24766; experimental; PMID:9345272)
- Nocardia farcinica (strain IFM 10152): maiA (Q5YXQ1; experimental; PMID:20677745)
- Geobacillus stearothermophilus (Bacillus stearothermophilus): maiA (Q9WX57; by sequence model)
- Pseudomonas putida (strain ATCC 47054 / DSM 6125 / CFBP 8728 / NCIMB 11950 / KT2440): maiA (Q88FY4; by sequence model)

Literature: PMID:20677745, PMID:9345272

Enzyme classification: EC 5.2.1.1, maleate isomerase
Gene Ontology function: GO:0050076 maleate isomerase activity
Cross-references: MetaCyc MALEATE-ISOMERASE-RXN; KEGG R01087
Rhea entry RHEA:13169.
